Cholinesterase Inhibitors
Mus musculus, Comparative Toxicogenomics Database, MeSH D002800

Effects on cell and tissue processes:
- [Diclofenac binds to Cholinesterase Inhibitors] which results in decreased response to toxic substance, in Ear, Skin (PMID 21319177)
- [[Diclofenac binds to Cholinesterase Inhibitors] which results in decreased response to toxic substance] which results in decreased susceptibility to 2-chloroethyl ethyl sulfide, in Ear, Skin (PMID 21319177)
- [Ibuprofen binds to Cholinesterase Inhibitors] which results in decreased response to toxic substance, in Ear, Skin (PMID 21319177)
- [[Ibuprofen binds to Cholinesterase Inhibitors] which results in decreased response to toxic substance] which results in decreased susceptibility to Tetradecanoylphorbol Acetate, in Ear, Skin (PMID 21319177)
- [Indomethacin binds to Cholinesterase Inhibitors] which results in decreased response to toxic substance, in Ear, Skin (PMID 21319177)
- [[Indomethacin binds to Cholinesterase Inhibitors] which results in decreased response to toxic substance] which results in decreased susceptibility to 2-chloroethyl ethyl sulfide, in Ear, Skin (PMID 21319177)
- [[Indomethacin binds to Cholinesterase Inhibitors] which results in decreased response to toxic substance] which results in decreased susceptibility to Tetradecanoylphorbol Acetate, in Ear, Skin (PMID 21319177)
- [Naproxen binds to Cholinesterase Inhibitors] which results in decreased response to toxic substance, in Ear, Skin (PMID 21319177)
- [[Naproxen binds to Cholinesterase Inhibitors] which results in decreased response to toxic substance] which results in decreased susceptibility to 2-chloroethyl ethyl sulfide, in Ear, Skin (PMID 21319177)
- [[Naproxen binds to Cholinesterase Inhibitors] which results in decreased response to toxic substance] which results in decreased susceptibility to Tetradecanoylphorbol Acetate, in Ear, Skin (PMID 21319177)
